The Syntaxin (Syntaxin) Family (TC 8.A.91)
==========================================

Transporter Classification Database family. Class 8: Accessory Factors Involved in Transport; subclass 8.A: Auxiliary transport proteins. 14 transport systems.

8.A.91.1.1  Syntaxin-related protein, Knolle or Syntaxin111, of 310 aas and 1 C-terminal TMS. Acts as a cell plate-specific syntaxin, required for the fusion of vesicles at the plane of cell division. It is abundant in flowers and developing siliques but is present in low amounts in the seedlings, roots, and leaves. Localizes to the cell plate to mediate cytokinesis (Teh et al. 2013).It and other syntaxins bind Tomosyn to block secretion (Li et al. 2019).
Example: Knolle of Arabidopsis thaliana (Mouse-ear cress)
Protein: KN (Q42374) - Syntaxin-related protein KNOLLE - Arabidopsis thaliana (Mouse-ear cress) - 1 TMS - Membrane / Single-pass type IV membrane protein

8.A.91.1.2  Syntaxin, Stx1b2-prov, of 290 aas and 1 C-terminal TMS.
Example: Stx1b2 of Xenopus laevis (African clawed frog)
Protein: stx2.L (Q6DDI9) - Stx1b2-prov protein - Xenopus laevis (African clawed frog) - 1 TMS

8.A.91.1.3  Syntaxin 7L, Stx7, of 259 aas and 1 C-terminal TMS.
Example: Stx7 of Xenopus laevis (African clawed frog)
Protein: stx7.L (Q7ZWP6) - MGC53161 protein - Xenopus laevis (African clawed frog) - 1 TMS

8.A.91.1.4  Syntaxin-1A (Stx1; Stx1A; Sx1) of 288 aas. Co-localizes with L-type Ca2+-channels (Cav1.2) in nano clusters at the plasma membrane (Sajman et al. 2017). Munc18 bridges the few syntaxin molecules residing on granules to the syntaxin cluster on the plasma membrane, suggesting that the number of syntaxins on vesicles determines docking and possibly fusion probability (Borisovska 2018). Munc18-1 (P61764; see 1.F.1.1.3)), a neuronal protein that interacts with syntaxin 1 and is required for synaptic vesicle exocytosis, depends on two Munc18-1-interacting proteins called Mint1 or APBA1 (TC# 8.A.24.2.2) and Mint2 or SAPBA2 (TC# 8.A.24.2.3) (Okamoto and Südhof 1997). Syntaxin 1A has a binding site in its H3 domain that is critical for targeting of the H+-ATPase to the apical membrane of renal epithelial cells (Li et al. 2005). The mechanisms regulating syntaxin-1 nanoclustering on the plasma membrane have been considered (Padmanabhan et al. 2019). The syntaxin-1A transmembrane domain has been reconstituted in artificial membranes (Kramer et al. 2022).
Example: Syntaxin 1A of Homo sapiens
Protein: STX1A (Q16623) - Syntaxin-1A - Homo sapiens (Human) - 1 TMS - Secreted
Structures: 3hd7
OMIM: 186590
PMIDs: 7622072, 9311751, 11977160, 9003414, 9177791, 12853948, 15489334, 10644452, 12130530, 15459722, 15822905
Pfam: PF05739, PF00804

8.A.91.1.5  Syntaxin homologue, Sso1 of 290 aas and 1 C-terminal TMS (Ghaemmaghami et al. 2003). Membrane fusion transits through hemifusion, a condition in which the outer leaflets of the bilayers are mixed, but the inner leaflets are not. Hemifusion then proceeds to the fusion pore that connects the two internal contents. The TMSs of the fusion proteins play an essential role in the transition from hemifusion to the fusion pore. Sso1p, a target membrane t-SNARE involved in the trafficking from Golgi to plasma membrane. The TMS of Sso1p is a well-defined membrane spanning α-helix. There is an equilibrium between the monomers and the oligomers, and oligomerization is mainly mediated through the interaction at the N-terminal half of the TMS, whereas the C-terminal half is free of the tertiary interaction (Zhang and Shin 2006).
Example: Sso1 of Saccharomyces cerevisiae (Baker's yeast)
Proteins: SSO1 (P32867) - Protein SSO1 - Saccharomyces cerevisiae (strain ATCC 204508 / S288c) (Baker's yeast) - 1 TMS - Membrane / Single-pass type IV membrane protein; SSO2 (P39926) - Protein SSO2 - Saccharomyces cerevisiae (strain ATCC 204508 / S288c) (Baker's yeast)
Structures: 1FIO, 3B5N

8.A.91.1.6  Syntaxin 3 (Stx3) of 289 aas with a C-terminal transmembrane anchor domain, is a SNARE protein that is required for its membrane fusion activity. Stx3 also functions as a nuclear regulator of gene expression. Alternative splicing creates a soluble isoform (Stx3S), lacking the transmembrane anchor which binds to the nuclear import factor RanBP5 (RAN-binding protein 5), targets to the nucleus, and interacts physically and functionally with several transcription factors (Giovannone et al. 2018). Mutations can cause microvillus inclusion disease (Julia et al. 2019).
Example: Stx3 of Homo sapiens
Protein: STX3 (Q13277) - Syntaxin-3 - Homo sapiens (Human) - 1 TMS - Membrane / Single-pass type IV membrane protein

8.A.91.1.7  Syntaxin-121 of 346 aas and 1 C-terminal TMS. It is a vesicle trafficking protein that functions in the secretory pathway. It is a plasma membrane (PM)-resident syntaxin-like Q-SNARE, that interacts with QUIRKY (QKY; TC# 9.A.57.1.7), a member of the family of multiple C2 domain and transmembrane region proteins (MCTPs), to mediate FLOWERING LOCUS T transport (Liu et al. 2019).
Example: Syp121 of Arabidopsis thaliana (Mouse-ear cress)
Protein: SYP121 (Q9ZSD4) - Syntaxin-121 - Arabidopsis thaliana (Mouse-ear cress) - 1 TMS - Cell membrane / Single-pass type IV membrane protein

8.A.91.1.8  Syntaxin-19, Stx19, of 294 aas. S-acylation regulates the trafficking and stability of this unconventional Q-SNARE (Ampah et al. 2018).
Example: Stx19 of Homo sapiens
Protein: STX19 (Q8N4C7) - Syntaxin-19 - Homo sapiens (Human) - Cell membrane / Peripheral membrane protein

8.A.91.1.9  Syntaxin 5, Stx5, of 355 aas and one C-terminal TMS. It mediates ER to Golgi transport, and together with p115/USO1 and GM130/GOLGA2, is involved in vesicle tethering and fusion at the cis-Golgi membrane to maintain the stacked and inter-connected structure of the Golgi apparatus (Linders et al. 2019). Syntaxin 5 interacts with presenilin holoproteins and affects beta-amyloid peptide production (Suga et al. 2004).
Example: Stx5 of Homo sapiens
Protein: STX5 (Q13190) - Syntaxin-5 - Homo sapiens (Human) - 1 TMS - Endoplasmic reticulum-Golgi intermediate compartment membrane / Single-pass type IV membrane protein
Structures: 3EFO

8.A.91.1.10  Syntaxin 5, Sed5, of 340 aas and 1 C-terminal TMS. It is required for vesicular transport between the endoplasmic reticulum and the Golgi complex (Linders et al. 2019), and acts as an attachment protein receptor (Ghaemmaghami et al. 2003).
Example: Sed5 of Saccharomyces cerevisiae
Protein: SED5 (Q01590) - Integral membrane protein SED5 - Saccharomyces cerevisiae (strain ATCC 204508 / S288c) (Baker's yeast) - 1 TMS - Membrane / Single-pass type IV membrane protein
Structures: 1MQS, 1PD0

8.A.91.1.11  Syntaxin 17, Stx17, of 302 aas and 2 C-terminal TMSs. It is instrumental for engagement during autophagosome fusion with endolysosomes, and the process is regulated by kinase ULK1 and the apoptosis modulator BRUCE (Viret and Faure 2019). SNAREs localize on opposing membranes and assemble to form a trans-SNARE complex, an extended, parallel four alpha-helical bundle that drives membrane fusion (Cheng et al. 2017).
Example: Stx17 of Homo sapiens
Protein: STX17 (P56962) - Syntaxin-17 - Homo sapiens (Human) - 2 TMS - Endoplasmic reticulum membrane / Multi-pass membrane protein
Structures: 4WY4, 7BV4, 7BV6

8.A.91.1.12  Syntaxin 4, Stx4, of 297 aas and one C-terminal TMS. It is a plasma membrane t-SNARE that mediates docking of transport vesicles and is necessary for the translocation of SLC2A4 (glucose transporter; "Glut4, GTR4) from intracellular vesicles to the plasma membrane. Together with STXB3 and VAMP2, it may also play a role in docking/fusion of intracellular GLUT4-containing vesicles with the cell surface in adipocytes and may play a role in docking of synaptic vesicles at presynaptic active zones. Lipid domains assemble syntaxin 4 within themselves by selectively interacting with the transmembrane domain of Stx4. The localized syntaxin 4, in turn, facilitated the fusion of transport vesicles that contained the dopamine transporter with the domain of the plasma membrane, which led to the localized distribution of the transporter to that domain. A pivotal role of a phospholipase A1, specifically PLRP2, is played in the formation of functional domains in the plasma membrane of neurons (Kuge et al. 2020).
Example: Stx4 of Homo sapiens
Protein: STX4 (Q12846) - Syntaxin-4 - Homo sapiens (Human) - 1 TMS - Cell membrane / Single-pass type IV membrane protein
OMIM: 186591
PMIDs: 8206394, 8760387, 10080545, 14702039, 15489334, 10508479, 18669648, 19534553
Pfam: PF05739, PF00804

8.A.91.1.13  t-SNARE domain containing proteiin 1, t-SNARE1 of 514 aas and one C-terminal TMS. Schizophrenia-linked protein tSNARE1 regulates endosomal trafficking in cortical neurons (Plooster et al. 2021).
Example: tSNARE1 of Homo sapiens
Protein: TSNARE1 (A0AVG3) - t-SNARE domain containing 1 - Homo sapiens (Human) - 1 TMS

8.A.91.1.14  Syntaxin-22, AtSYP22;AtVAM3; SHOOT GRAVITROPISM 3 protein of 268 aas with 1 C-terminal TMS.
Example: VAM3 of Arabidopsis thaliana (thale cress)
Protein: SYP22 (P93654) - Syntaxin-22 - Arabidopsis thaliana (Mouse-ear cress) - 1 TMS - Prevacuolar compartment membrane / Single-pass type IV membrane protein